FCF1 (Homo sapiens): relations recorded in Comparative Toxicogenomics Database
This database curates links between chemicals and genes. Its gene-to-gene pairs are inferred by rule, often only because both genes are linked to the same chemical, so the cited papers may not show a direct effect.

FCF1 has its expression controlled by NOG [PMID 27188386].
FCF1 is affected by 17beta-estradiol [PMID 19167446]; Arsenic [PMID 25304211]; acrylamide [PMID 32763439]; atrazine [PMID 22378314, 25929836]; bisphenol A [PMID 29275510]; cadmium atom [PMID 35301059]; coumestrol [PMID 19167446]; dorsomorphin [PMID 27188386]; doxorubicin [PMID 29803840]; entinostat [PMID 27188386]; formaldehyde [PMID 23649840]; irinotecan [PMID 18927307]; phenylmercury acetate [PMID 26272509, 27188386]; ribonucleotide; sodium arsenite [PMID 29319823]; temozolomide [PMID 31758290]; valproic acid [PMID 23179753].